Relations of Homo sapiens SH3GL2 in Comparative Toxicogenomics Database, through Pathway Commons
Pathway Commons computed the links between genes from records about chemicals. Many just mean that two genes share a chemical or a treatment in the cited papers.

SH3GL2 has its expression controlled by NOG [PMID 27188386].
SH3GL2 has its state changed by ABCC1 [PMID 12018890, 23052202, 26598702]; AQP9 [PMID 15336539, 16968895, 19100828, 23563754, 25953102, 26598702]; CSF3 [PMID 22940758, 26598702]; SLC2A1 [PMID 17064664, 26598702].
SH3GL2 is affected by 2,3,7,8-tetrachlorodibenzodioxine [PMID 20106945]; Arsenic Trioxide [PMID 15761015, 26598702]; CGP 52608 [PMID 28238834]; N(alpha)-methyl-L-tryptophan [PMID 31054353]; O-methyleugenol [PMID 32234424]; S-(1,2-dichlorovinyl)-L-cysteine [PMID 35811015]; acrylamide [PMID 32763439]; aflatoxin B1 [PMID 20106945]; benzo[a]pyrene [PMID 20106945, 22228805, 27901495]; dorsomorphin [PMID 27188386]; doxorubicin [PMID 29803840]; fonofos [PMID 22847954]; hydroquinone O-beta-D-glucopyranoside [PMID 17103032]; ivermectin [PMID 32959892]; lead(0) [PMID 28903495]; lipopolysaccharide [PMID 35811015]; methylmercury chloride [PMID 28001369]; parathion [PMID 22847954]; phenylmercury acetate [PMID 26272509, 27188386]; sodium arsenite [PMID 25879800]; terbufos [PMID 22847954]; trichostatin A [PMID 15901671, 24935251]; urethane [PMID 28818685]; valproic acid [PMID 15901671, 24383497, 24935251, 25979313, 28001369, 29154799].
SH3GL2 is in a complex with RORA.